dimorphecolate biosynthesis

Organisms with evidence: Dimorphotheca sinuata
Source: MetaCyc

Steps:
1. oleoyl-CoA + a glycerolipid <=> a [glycerolipid]-oleate + coenzyme A (EC 2.3.1.23; RXN-9670)
   enzyme: lysophospholipid oleoyltransferase [Arabidopsis thaliana], encoded by LPLAT1 (At1g12640)
2. a [glycerolipid]-oleate + oxygen + 2 ferrocytochrome b5 + 2 H+ => a [glycerolipid]-(9Z,12E)-octadecadienoate + 2 H2O + 2 ferricytochrome b5 (EC 1.14.19.34; RXN-8392)
   enzyme: oleoyl-lipid 12-(E) desaturase [Dimorphotheca sinuata], encoded by FAD2-1 (Q6RS95)
   enzyme: oleoyl-lipid Δ12-conjugase [Vernicia fordii], encoded by FADX (Q9SP61); located in endoplasmic reticulum
3. a [glycerolipid]-(9Z,12E)-octadecadienoate + oxygen + a reduced unknown electron carrier => a [glycerolipid]-dimorphecolate + H2O + an oxidized unknown electron carrier (EC 1.14.99.-; RXN-8393)
   enzyme: (9Z,12E)-octadecadienoyl-lipid 9-hydroxylase, gene not recorded
   enzyme: (9Z,12E)-octadecadienoyl-lipid 9-hydroxylase [Dimorphotheca sinuata], encoded by FAD2-2

Genes (4): LPLAT1, FAD2-1, FADX, FAD2-2

Identifier: PWY-5368
Synonyms: dimorphecolic acid biosynthesis
Pathway class: Conjugated Fatty Acid Biosynthesis
Expected taxonomic range: Magnoliopsida
Expected taxonomic range: Magnoliopsida
References: PMID 14718523

Summary:
Dimorphecolate (9-OH-18:2Δ10trans,12trans) is the major fatty acid found in seeds of Dimorphotheca species. It is a conjugated fatty acid that has three unusual structural features:

1) a C-9 hydroxyl group

2) conjugated Δ10,Δ12 double bonds, and

3) two trans double bonds, rather than the much more common cis bonds.

This special fatty acid has potential values in industrial applications such as the manufacture of paints, inks, lubricants, plastics, and nylon.

Dimorphecolate is derived from oleate by the concerted activity of two desaturase enzymes, encoded by the FAD2-1 and FAD2-2 genes [PMID 14718523].

cDNAs of both enzymes have been cloned. Ectopic expression in yeast and soybean somatic embryo cells demonstrated that FAD2-1 encodes a oleate 12(E)-desaturase, able to convert oleate (18:1Δ9cis) to (9Z,12E)-octadecadienoate (18:2Δ9cis,12trans). The ectopic expression experiments also demonstrated that FAD2-2 encodes a Δ9 fatty acid conjugase-like enzyme that is able to introduce a hydroxyl group at C9 while simultaneously converting the cis Δ9 double bond to a trans Δ10 double bond [PMID 14718523].
